ELP4 (elongation protein 4 homolog (S. cerevisiae))
Signalling relations curated in SPIKE. Organism: Homo sapiens.

- Interacts with: ACTN2 (IP) [PMID 16713569]